Curated chemical-gene interactions, Comparative Toxicogenomics Database
Organism: Mus musculus

Interactions in context:
- the compound inhibits the reaction [Poloxalene results in increased expression of IL1B protein] (PMID 36799065)
- the compound inhibits the reaction [Poloxalene results in increased expression of MTOR protein] (PMID 36799065)
- the compound inhibits the reaction [Poloxalene results in increased expression of TNF protein] (PMID 36799065)

Effects on cell and tissue processes:
- the compound inhibits the reaction [Poloxalene results in increased collagen fibril organization], in Aorta, Thoracic (PMID 36799065)
- the compound promotes the reaction [[Poloxalene affects triglyceride metabolic process] which results in increased abundance of Triglycerides], in Plasma (PMID 36799065)

Compound: Sulfamethizole (MeSH D013419)
